Rbmxl1 (MGI:MGI:1343045)
Organism: Mus musculus
Type: Gene Ontology causal activity model

Other statements:
- Rbmxl1 (located in nucleus) [PMID 10716735]